Regulator: HNRNPUL1 (heterogeneous nuclear ribonucleoprotein U like 1)
Species: Homo sapiens
Database: CollecTRI2
Regulator class: candidate transcription cofactor
Content: signed links from curated resources and from text mining of abstracts (ExTRI2); counts in brackets are statements of an increase or a decrease

Repressed targets (1):
- TP53 (tumor protein p53): ExTRI2 (1 up, 1 down); PMID 15907477

Targets with no sign in the literature, given a positive sign by the database's default rules (2):
- MAN1A2 (mannosidase alpha class 1A member 2): ExTRI2; PMID 34688610
- PARP1 (poly(ADP-ribose) polymerase 1): ExTRI2; PMID 23577092
